1-(11Z)-octadecenoyl,2-(9Z)-octadecenoyl-sn-glycerol 3-phosphate (cpd30430) in ModelSEED biochemistry

Formed in:
- 1-octadec-11-enoyl-sn-glycerol 3-phosphate + cis-octadec-9-enoyl-[acyl-carrier protein] ((9Z)-n-C18:1) <=> ACP + 1-(11Z)-octadecenoyl,2-(9Z)-octadecenoyl-sn-glycerol 3-phosphate (rxn34851)
- Oleoyl-CoA + 1-octadec-11-enoyl-sn-glycerol 3-phosphate <=> CoA + 1-(11Z)-octadecenoyl,2-(9Z)-octadecenoyl-sn-glycerol 3-phosphate (rxn34861)
- ATP + 1,2-Diacyl-sn-glycerol (1-(11Z)-octadecenoyl,2-(9Z)-octadecenoyl, 18:1(11Z)/18:1(9Z)) <=> ADP + H+ + 1-(11Z)-octadecenoyl,2-(9Z)-octadecenoyl-sn-glycerol 3-phosphate (rxn34884)
- H2O + phosphatidylethanolamine (18:1(11Z)/18:1(9Z)) <=> H+ + Aminoethanol + 1-(11Z)-octadecenoyl,2-(9Z)-octadecenoyl-sn-glycerol 3-phosphate (rxn35200)
Consumed in:
- H2O + 1-(11Z)-octadecenoyl,2-(9Z)-octadecenoyl-sn-glycerol 3-phosphate <=> Phosphate + 1,2-Diacyl-sn-glycerol (1-(11Z)-octadecenoyl,2-(9Z)-octadecenoyl, 18:1(11Z)/18:1(9Z)) (rxn35003)
- 1,2-Diacyl-sn-glycerol (1-hexadecanoyl,2-(11Z)-octadecenoyl, 16:0/18:1(11Z)) + 1-(11Z)-octadecenoyl,2-(9Z)-octadecenoyl-sn-glycerol 3-phosphate <=> 1-octadec-11-enoyl-sn-glycerol 3-phosphate + Triacylglycerol (16:0/18:1(11Z)/18:1(9Z)) (rxn35028)
- 1,2-Diacyl-sn-glycerol (1-hexadecanoyl,2-(9Z)-octadecenoyl, 16:0/18:1(9Z)) + 1-(11Z)-octadecenoyl,2-(9Z)-octadecenoyl-sn-glycerol 3-phosphate <=> 1-octadec-11-enoyl-sn-glycerol 3-phosphate + Triacylglycerol (16:0/18:1(9Z)/18:1(9Z)) (rxn35037)
- 1,2-Diacyl-sn-glycerol (1-octadecanoyl,2-(9Z)-octadecenoyl, 18:0/18:1(9Z)) + 1-(11Z)-octadecenoyl,2-(9Z)-octadecenoyl-sn-glycerol 3-phosphate <=> 1-octadec-11-enoyl-sn-glycerol 3-phosphate + Triacylglycerol (18:0/18:1(9Z)/18:1(9Z)) (rxn35046)
- 1,2-Diacyl-sn-glycerol (1,2-di-(11Z)-octadecenoyl, 18:1(11Z)/18:1(11Z)) + 1-(11Z)-octadecenoyl,2-(9Z)-octadecenoyl-sn-glycerol 3-phosphate <=> 1-octadec-11-enoyl-sn-glycerol 3-phosphate + Triacylglycerol (18:1(11Z)/18:1(11Z)/18:1(9Z)) (rxn35055)
- 1,2-Diacyl-sn-glycerol (1-(11Z)-octadecenoyl,2-(9Z)-octadecenoyl, 18:1(11Z)/18:1(9Z)) + 1-(11Z)-octadecenoyl,2-(9Z)-octadecenoyl-sn-glycerol 3-phosphate <=> 1-octadec-11-enoyl-sn-glycerol 3-phosphate + Triacylglycerol (18:1(11Z)/18:1(9Z)/18:1(9Z)) (rxn35064)
- 1,2-Diacyl-sn-glycerol (1-(9Z)-octadecenoyl,2-(11Z)-octadecenoyl, 18:1(9Z)/18:1(11Z)) + 1-(11Z)-octadecenoyl,2-(9Z)-octadecenoyl-sn-glycerol 3-phosphate <=> 1-octadec-11-enoyl-sn-glycerol 3-phosphate + Triacylglycerol (18:1(9Z)/18:1(11Z)/18:1(9Z)) (rxn35073)
- 1,2-Diacyl-sn-glycerol (1,2-di-(9Z)-octadecenoyl, 18:1(9Z)/18:1(9Z)) + 1-(11Z)-octadecenoyl,2-(9Z)-octadecenoyl-sn-glycerol 3-phosphate <=> 1-octadec-11-enoyl-sn-glycerol 3-phosphate + Triacylglycerol (18:1(9Z)/18:1(9Z)/18:1(9Z)) (rxn35082)